L-lysine degradation III

Organism: Saccharomyces cerevisiae S288C
Source: YeastCyc 27.5

Steps:
1. L-lysine + acetyl-CoA => H+ + N6-acetyl-L-lysine + coenzyme A (EC 2.3.1.306; LYSACET-RXN)
   no enzyme is linked to this step in the database
2. N6-acetyl-L-lysine + 2-oxoglutarate <=> L-glutamate + 2-keto-6-acetamidocaproate (EC 2.6.1; ACETCAPR-RXN)
   no enzyme is linked to this step in the database
3. H2O + 2-keto-6-acetamidocaproate + NAD+ => H+ + 5-acetamidovalerate + NADH + CO2 (EC 1.1.1; KETAMID-RXN)
   no enzyme is linked to this step in the database
4. 5-acetamidovalerate + H2O => 5-aminopentanoate + acetate (EC 3.5.1; AMVAL-RXN)
   no enzyme is linked to this step in the database
5. 5-aminopentanoate + 2-oxoglutarate <=> L-glutamate + glutarate semialdehyde (EC 2.6.1.48; VAGL-RXN)
   no enzyme is linked to this step in the database
6. glutarate semialdehyde + H2O + NAD+ => glutarate + NADH + 2 H+ (EC 1.2.1.20; GLUTARATE-SEMIALDEHYDE-DEHYDROGENASE-RXN)
   no enzyme is linked to this step in the database

Identifier: LYSDEGII-PWY
Pathway class: L-lysine Degradation
Evidence: experimental
References: PMID 131119

Summary:
In this L-lysine degradation pathway lysine is degraded to glutarate via acetylation of the 6-amino group to the initial product N6-acetyl-L-lysine. This is followed by transamination, oxidative decarboxylation, deacetylation, transamination with loss of the second amino group, and oxidation to glutarate.

Evidence for this pathway was also obtained with the fungus Slafractonia leguminicola and several other yeasts and fungi [PMID 131119]. In whole cell cultures, formation of the initial product, N6-acetyl-L-lysine, was demonstrated in the fungus Neurospora crassa 33933 and the yeasts Saccharomyces cerevisiae and Cyberlindnera saturnus. In these experiments, whole cell cultures of Slafractonia leguminicola, N. crassa, S. cerevisiae and C. saturnus incubated with radiolabeled L-lysine all produced labeled N6-acetyl-L-lysine.

Whole cell cultures of N. crassa 33933 and S. cerevisiae incubated with DL-[4,5-3H]lysine were shown to accumulate radiolabeled 5-acetamidovalerate. When N. crassa strains 33933 and 15069, and S. cerevisiae were incubated with DL-[2-14C]lysine, DL-[6-14C]lysine, or DL-[4,5-3H]lysine, radiolabeled 5-aminopentanoate was shown to accumulate. Species differences in the results, depending upon the radiolabel used, may be attributable to the presence of a racemase and a deacylase in Slafractonia leguminicola. These experiments provided evidence for a generalized pathway of lysine degradation in yeasts and fungi [PMID 131119].
